# PEG3 (paternally expressed 3)

Organism: Homo sapiens
Source: CollecTRI
Content: signed transcription factor to target gene interactions collected from curated and text-mined resources

Activated targets (2):
- VEGFA (vascular endothelial growth factor A): ExTRI, NTNU curated; PMID 10611347
- TP53 (tumor protein p53): GEREDB; PMID 19224563

Targets with no sign in the literature, counted as activated by default (7):
- PSMD10 (proteasome 26S subunit, non-ATPase 10): ExTRI; PMID 23100276
- BECN1 (beclin 1): ExTRI; PMID 23798385
- PTGDR (prostaglandin D2 receptor): ExTRI; PMID 10751419, 1961711
- PROM1 (prominin 1): ExTRI; PMID 11292838
- IL24 (interleukin 24): ExTRI; PMID 17545625, 18323853
- MAP1LC3A (microtubule associated protein 1 light chain 3 alpha): ExTRI; PMID 23798385
- PEG3 (paternally expressed 3): ExTRI; PMID 11423976, 16023706, 20064927
